Type: protein
Organism: Homo sapiens

Targets:
1. [this protein] up-regulates LGR4 by binding. PMID 21693646
2. [this protein] up-regulates LGR5 by binding. PMID 21693646
3. [this protein] up-regulates SDC4 by binding. PMID 21397842
4. [this protein] down-regulates the quantity of FZD4 by ubiquitination. PMID 22575959

Regulator: RSPO2
Identifier: Q6UXX9
Protein name: R-spondin-2